Mir138-2 (MGI:MGI:3618733)
Organism: Mus musculus
Type: Gene Ontology causal activity model

Annotated activities:
- Mir138-2 acts causally upstream of or within female sex differentiation [expression pattern: PMID 23946534]
- Mir138-2 acts causally upstream of or within myelination [direct assay: PMID 20805985]
- Mir138-2 acts causally upstream of or within long-term synaptic potentiation [expression pattern: PMID 25858512]
- Mir138-2 acts causally upstream of or within cellular response to growth factor stimulus [direct assay: PMID 20223197]